12,20-dioxoleukotriene B4 (Homo sapiens): relations recorded in Recon X
Pathway Commons derived these pairs by rule from the database's reactions. Any PMIDs belong to those reactions, and may not test the pair.

12,20-dioxoleukotriene B4 is produced from 12-oxo-20-dihydroxy-leukotriene B4 [PMID 9799565, 9862787, 11368003].
12,20-dioxoleukotriene B4 is used to produce 12-oxo-20-dihydroxy-leukotriene B4 [PMID 9799565, 9862787, 11368003].